Landomycin J (cpd20085) in ModelSEED biochemistry

formula C43H54O17, charge 0, mass 842.0; SMILES Cc1cc(O)c2c(c1)C[C@@H](O)C1=C2C(=O)c2c(O)ccc(O[C@H]3C[C@@H](O)[C@H](O[C@H]4C[C@@H](O[C@H]5CC[C@H](O[C@H]6C[C@@H](O)[C@H](O)[C@@H](C)O6)[C@H](C)O5)[C@H](O)[C@@H](C)O4)[C@@H](C)O3)c2C1=O; InChIKey JWAZCKHSPQPXAH-PUUBMBOKSA-N

KEGG C18824

Formed in:
- Landomycin E => Landomycin J (rxn16201)
Consumed in:
- Landomycin J => Landomycin B (rxn16202)